Type: protein
Organism: Homo sapiens

Targets:
- [this protein] up-regulates ECM_synthesis (phenotype). PMID 21949456
- [this protein] down-regulates Angiogenesis (phenotype) (indirect). PMID 17326328
- [this protein] up-regulates A5/b1 integrin (complex) by binding. PMID 12682293

Regulator: COL18A1
Identifier: P39060
Protein name: Collagen alpha-1(XVIII) chain